MIPS1, myo-inositol-1-phosphate synthase 1 (Arabidopsis thaliana)
============================================================

Lipid-related gene in the LIPID MAPS Proteome Database (LMP010505). Gene ID 830139. UniProt P42801.

Synonyms: ATIPS1; ATMIPS1; ATMIPS2; INOSITOL 3-PHOSPHATE SYNTHASE 1; MI-1-P SYNTHASE; MIPS1; MIPS2; MYO-INOSITOL-1-PHOSPHATE SYNTHASE; myo-inositol-1-phosphate synthase 1; myo-inositol-1-phosphate synthase 2; MYO-INOSITOL-1-PHOSTPATE SYNTHASE 1; MYO-INOSITOL-1-PHOSTPATE SYNTHASE 2; T19P19.190; T19P19_190; T5J17.3
Summary: ** Referred to as MIPS2 in Mitsuhashi et al 2008. myo-inositol-1-phosphate synthase isoform 1.Expressed in leaf, root and silique. Immunolocalization experiments with an antibody recognizing MIPS1, MIPS2, and MIPS3 showed endosperm localization.
GO function: inositol-3-phosphate synthase activity (IEA)
GO process: inositol biosynthetic process (IEA); phospholipid biosynthetic process (IEA)
Domains: Myo-inositol-1-phosphate synthase; Myo-inositol-1-phosphate synthase, GAPDH-like; NAD(P)-binding domain